8 reactions in ModelSEED biochemistry, ordered through shared intermediates.

1. RXN-11680.c (rxn22047): O2 + Linoleate + Donor-H2 <=> 2 H2O + Gamolenic acid + Acceptor. EC 1.14.19.-
2. RXN-11681.c (rxn22048): O2 + Gamolenic acid + Donor-H2 <=> 2 H2O + Acceptor + 9,12-(Z,Z)-octadecadien-6-ynoate
3. RXN-8347.c (rxn24839): O2 + Linolenate + Donor-H2 <=> 2 H2O + Stearidonic acid + Acceptor
4. RXN-11682.c (rxn22049): O2 + Stearidonic acid + Donor-H2 <=> 2 H2O + Acceptor + 9,12,15-(Z,Z,Z)-octadecatrien-6-ynoate
5. alpha-linolenate delta6-desaturase (rxn45396): O2 + 2 H+ + Alpha-linolenoyl-groups + 2 FERROCYTOCHROME-B5 <=> 2 H2O + 2 FERRICYTOCHROME-B5 + CPD-17278. EC 1.14.19.47
6. unnamed reaction (rxn42627): O2 + 2 H+ + 2 FERROCYTOCHROME-B5 + CPD-17278 <=> 2 H2O + 2 FERRICYTOCHROME-B5 + CPD-17279. EC 1.14.19.38
7. unnamed reaction (rxn47027): O2 + 2 H+ + 2 FERROCYTOCHROME-B5 + Linoleoyl-groups <=> 2 H2O + 2 FERRICYTOCHROME-B5 + Gamma-linolenoyl-groups
8. unnamed reaction (rxn44284): O2 + 2 H+ + 2 FERROCYTOCHROME-B5 + Gamma-linolenoyl-groups <=> 2 H2O + 2 FERRICYTOCHROME-B5 + CPD-17280

Name of this MetaCyc pathway: dicranin biosynthesis
Classes: Fatty Acid Containing acetylenic bond Biosynthesis; Polyunsaturated Fatty Acid Biosynthesis; Unsaturated Fatty Acid Biosynthesis; Metabolic Clusters; Fatty Acid Biosynthesis; Fatty Acid and Lipid Biosynthesis